Relations of Homo sapiens ZNF878 in Comparative Toxicogenomics Database, through Pathway Commons

ZNF878 is affected by O-methyleugenol [PMID 32234424]; benzo[a]pyrene [PMID 27901495]; dioxygen [PMID 26516004]; methylisothiazolinone [PMID 31629900]; urethane [PMID 28818685].